Flavonoid biosynthetic pathway
Functional Promiscuity of Two Divergent Paralogs of Type III Plant Polyketide Synthases. Shahzad A. Pandith, et al. Plant Physiol. 2016 Aug;171(4):2599-2619. PMC4972261, Figure 1

Flavonoid biosynthetic pathway. This schematic representation of part of the flavonoid biosynthetic pathway illustrates the biosynthesis of major flavonoid constituents. PAL, Phe ammonia lyase; C4H, cinnamate 4-hydroxylase; 4CL, 4-coumaroyl-CoA ligase; ACC, acetyl-CoA carboxylase; F3H, flavanone 3-hydroxylase; F3′H, flavonoid 3′-hydroxylase; FLS, flavonol synthase; GT, glucosyltransferase; RT, rhamnosyltransferase.
